MNXR161260: Phospholipid: diacylglycerol acyltransferase (16:1(9Z)/20:5(5Z,8Z,11Z,14Z,17Z)/20:5(5Z,8Z,11Z,14Z,17Z))

Reaction: 1,2-Diacyl-sn-glycerol(16:1(9Z)/20:5(5Z,8Z,11Z,14Z,17Z)) + Phosphatidylcholine(14:0/20:5(5Z,8Z,11Z,14Z,17Z)) = 1-14:0-2-lysophosphatidylcholine + Triacylglycerol (16:1(9Z)/20:5(5Z,8Z,11Z,14Z,17Z)/20:5(5Z,8Z,11Z,14Z,17Z))
Not balanced or not checked.
Compounds:
- 1,2-Diacyl-sn-glycerol(16:1(9Z)/20:5(5Z,8Z,11Z,14Z,17Z)) (MNXM1091529; biggM:12dgr1619Z205n3)
- Phosphatidylcholine(14:0/20:5(5Z,8Z,11Z,14Z,17Z)) (MNXM1093714; biggM:pc140205n3)
- 1-14:0-2-lysophosphatidylcholine (MNXM1091648; biggM:1agpc140)
- Triacylglycerol (16:1(9Z)/20:5(5Z,8Z,11Z,14Z,17Z)/20:5(5Z,8Z,11Z,14Z,17Z)) (MNXM1094210; biggM:tag1619Z205n3205n3)

The same reaction in each source database:
- BiGG PLDAGAT_HDE_EPA_EPA_PC_1_c (Phospholipid: diacylglycerol acyltransferase (16:1(9Z)/20:5(5Z,8Z,11Z,14Z,17Z)/20:5(5Z,8Z,11Z,14Z,17Z))): 1-14:0-2-lysophosphatidylcholine + Triacylglycerol (16:1(9Z)/20:5(5Z,8Z,11Z,14Z,17Z)/20:5(5Z,8Z,11Z,14Z,17Z)) = 1,2-Diacyl-sn-glycerol(16:1(9Z)/20:5(5Z,8Z,11Z,14Z,17Z)) + Phosphatidylcholine(14:0/20:5(5Z,8Z,11Z,14Z,17Z))
